Reaction: H2O + NADP+ + 4-Hydroxy-2-nonenal <-> H+ + NADPH + 4-Hydroxy-2-nonenoic acid (SABIO-RK)
MetaNetX Reaction: MNXR133372

Homo sapiens: aldehyde dehydrogenase [NAD(P)+] (EC 1.2.1.5), ALDH3A1 (P30838). Source: Aldh3a1 protects human corneal epithelial cells from ultraviolet- and 4-hydroxy-2-nonenal-induced oxidative damage (PMID 12706498).
  - H2O + 4-Hydroxy-2-nonenal + NADP+ => 4-Hydroxy-2-nonenoic acid + NADPH
  - H2O + 4-Hydroxy-2-nonenal + NADP+ => NADPH + 4-Hydroxy-2-nonenoic acid
  - NADP+ + H2O + 4-Hydroxy-2-nonenal => NADPH + 4-Hydroxy-2-nonenoic acid; rate law Michaelis-Menten; recombinant; pH 8, 25 °C; Vmax 1.324e-05 ± 1.567e-07 mol s^-1 g^-1, Km(4-Hydroxy-2-nonenal) 5.46e-05 ± 1.5e-06 M, concentration(NADP+) 0.0025 M, concentration(4-Hydroxy-2-nonenal) 1e-06 to 0.001 M
Homo sapiens: aldehyde dehydrogenase [NAD(P)+] (EC 1.2.1.5), ALDH3A1 (P30838). Source: Human aldehyde dehydrogenase 3A1 (ALDH3A1): biochemical characterization and immunohistochemical localization in the cornea (PMID 12943535).
  - NADP+ + H2O + 4-Hydroxy-2-nonenal => 4-Hydroxy-2-nonenoic acid + H+ + NADPH; tissue corneal epithelium; rate law Michaelis-Menten; recombinant; pH 8, 25 °C; Km(4-Hydroxy-2-nonenal) 4.5e-05 ± 1.8e-05 M, concentration(4-Hydroxy-2-nonenal) 0 to 0.00045 M, concentration(NADP+) 0.0025 M, Vmax 1.605e-05 ± 2.333e-06 mol s^-1 g^-1